Ubiquitin E3 ligase (Cul3, GAN1, Rbx1)
Organism: Mammalia
Source: CORUM 5.0

Subunits:
- Cul3
- GAN
- Rbx1